Phenylpropanoid metabolic pathway
Transcriptome changes in the phenylpropanoid pathway of Glycine max in response to Pseudomonas syringae infection. Gracia Zabala, et al. BMC Plant Biol. 2006;6:26-26. PMC1636052, F1

Phenylpropanoid metabolic pathway. Enzymes are indicated in uppercase letters. In purple are the enzymes for which cDNAs were printed in the soybean microarrays and their RNA profiles were determined in the microarray experiments. In red are the enzymes which RNA profiles were measured by microarrays and RNA blots using specific cDNA probes. In gray are enzymes for which no annotated EST exists in soybean public databases. PAL, phenylalanine ammonia-lyase; C4H, cinnamate 4-hydroxylase; 4CL, 4-coumarate: CoA ligase; CHS, chalcone synthase; CHI, chalcone isomerase; IFS, isoflavone synthase; F3'H, flavonoid 3'-hydroxylase; F3', 5'H, flavonoid 3',5'-hydroxylase; F3H, flavanone 3-hydroxylase; DFR, dihydroflavonol-4-reductase; ANS, anthocyanidin synthase also called LDOX, leucoanthocyanidin dioxygenase); UFGT, UDP-flavonoid glucosyltransferase; BA2H, benzoic acid 2-hydroxylase; C3H, p-coumarate 3 hydroxylase; COMT, caffeic O-methyltransferase; F5H, ferulic acid 5-hydroxylase; CCR, cynnamoyl CoA reductase; CAD, cynnamyl alcohol dehydrogenase.
